sinapaldehyde glucoside (cpd24956) in ModelSEED biochemistry

formula C17H22O9, charge 0, mass 370.0; SMILES COc1cc(/C=C/C=O)cc(OC)c1O[C@@H]1O[C@H](CO)[C@@H](O)[C@H](O)[C@H]1O; InChIKey OYTCTPHTVUEGCL-GCPOEHJPSA-N

Synonyms: (E)-sinapaldehyde glucopyranoside; (E)-sinapic aldehyde 4-O-beta-D-glucopyranoside; (E)-sinapyl aldehyde 4-O-beta-D-glucopyranoside; 2,6-dimethoxy-4-[(1E)-3-oxoprop-1-en-1-yl]phenyl beta-D-glucopyranoside; 4-O-(beta-D-glucosyl)-4-trans-sinapoyl aldehyde; 4-O-(beta-D-glucosyl)-trans-sinapyl aldehyde; sinapic aldehyde glucoside; sinapyl aldehyde glucoside

MetaCyc CPD-79; ChEBI 142126

Formed in:
- Sinapaldehyde + UDP-GLUCOSE => UDP + H+ + sinapaldehyde glucoside (rxn25440, EC 2.4.1.-)
- UDP-glucose + Sinapaldehyde => UDP + H+ + sinapaldehyde glucoside (rxn25441, EC 2.4.1.-)